EC 2.4.1.314: ginsenoside Rd glucosyltransferase (BRENDA)
Reaction: UDP-alpha-D-glucose + ginsenoside Rd = UDP + ginsenoside Rb1
Class: Transferases > Glycosyltransferases > Hexosyltransferases
Synonyms: UDP-ginsenoside Rd glucosyltransferase, UDP-glucose:ginsenoside Rd glucosyltransferase, UDPG-ginsenoside Rd glucosyltransferase, UDPG:ginsenoside Rd glucosyltransferase, UGRdGT
BRENDA pathways: ginsenoside metabolism
MetaCyc pathways: ginsenosides biosynthesis

Protein:
- Panax notoginseng, Panax ginseng [Hu 2007, Huang 2013, Yue 2005]

Natural substrates and products:
- UDP-alpha-D-glucose + ginsenoside Rd -> UDP + ginsenoside Rb1; Panax notoginseng, Panax ginseng [Hu 2007, Huang 2013]
- UDP-alpha-D-glucose + ginsenoside Rd -> UDP + ginsenoside Rb1 (over 80% yield after 10 h); Panax notoginseng [Yue 2005]

Metals and ions:
- the activity of the enzyme is not apparently affected by Na+ or K+; Panax notoginseng [Yue 2005]
- Ca2+ (129% activity at 5 mM); Panax notoginseng [Yue 2005]
- Mg2+ (111.9% activity at 5 mM); Panax notoginseng [Yue 2005]
- Mn2+ (133.2% activity at 5 mM); Panax notoginseng [Yue 2005]

Inhibitors (-):
- the activity of the enzyme is not apparently affected by EDTA; Panax notoginseng [Yue 2005]
- Co2+ (8.2% residual activity at 5 mM); Panax notoginseng [Yue 2005]
- Cu2+ (2.2% residual activity at 5 mM); Panax notoginseng [Yue 2005]
- Fe2+ (2.3% residual activity at 5 mM); Panax notoginseng [Yue 2005]
- Hg2+ (complete inhibition at 5 mM); Panax notoginseng [Yue 2005]
- Zn2+ (complete inhibition at 5 mM); Panax notoginseng [Yue 2005]

KM:
- 0.14 mM for ginsenoside Rd (in 50 mM Tris-HCl buffer, at pH 8.5 and 35°C); Panax notoginseng [Yue 2005]
- 0.32 mM for UDP-alpha-D-glucose (in 50 mM Tris-HCl buffer, at pH 8.5 and 35°C); Panax notoginseng [Yue 2005]

Specific activity:
- 0.0003 µmol/min/mg (crude extract, at pH 8.5 and 35°C); Panax notoginseng [Yue 2005]
- 0.044 µmol/min/mg (after 145.8fold purification, at pH 8.5 and 35°C); Panax notoginseng [Yue 2005]

Expression:
- up-regulated (6 days after treatment, the enzyme activity is elicited by 0.2 mM 2-hydroxyethyl jasmonate and induced by 0.2 mM methyl jasmonate); Panax notoginseng [Hu 2007]
- up-regulated (the activity of the enzyme is up-regulated 6 days after treatment with 0.01 mM N,N'-dicyclohexylcarbodiimide); Panax ginseng [Huang 2013]

Subunits:
- x * 36000, SDS-PAGE; Panax notoginseng [Yue 2005]

Molecular weight:
- 36000 Da (x * 36000, SDS-PAGE); Panax notoginseng [Yue 2005]

pH optimum:
- 8.5; Panax notoginseng [Yue 2005]

pH range:
- 7-9 (more than 60% activity between pH 7.0 and 9.0); Panax notoginseng [Yue 2005]

Temperature optimum:
- 35 °C; Panax notoginseng [Yue 2005]

Purification:
- ammonium sulfate precipitation, HiTrap Q anion-exchange chromatography, and Sephadex G-25 gel filtration; Panax notoginseng [Yue 2005]

Names used:
- UDP-ginsenoside Rd glucosyltransferase; Panax notoginseng [Hu 2007]
- UDPG-ginsenoside Rd glucosyltransferase; Panax ginseng [Huang 2013]
- UDPG:ginsenoside Rd glucosyltransferase; Panax notoginseng [Yue 2005]
- UGRdGT; Panax notoginseng, Panax ginseng [Hu 2007, Huang 2013, Yue 2005]

References:
[Hu 2007] Hu, F.X.; Zhong, J.J. Role of jasmonic acid in alteration of ginsenoside heterogeneity in elicited cell cultures of Panax notoginseng (2007), J. Biosci. Bioeng., 104, 513-516.
[Huang 2013] Huang, C.; Qian, Z.G.; Zhong, J.J. Enhancement of ginsenoside biosynthesis in cell cultures of Panax ginseng by N,N'-dicyclohexylcarbodiimide elicitation (2013), J. Biotechnol., 165, 30-36.
[Yue 2005] Yue, C.; Zhong, J. Purification and characterization of UDPG:ginsenoside Rd glucosyltransferase from suspended cells of Panax notoginseng (2005), Process Biochem., 40, 3742-3748.